Reaction: (19E)-geissoschizine:[oxidized NADPH---hemoprotein reductase] oxidoreductase (polyneuridine aldehyde forming)
KEGG reaction R05829

## Equation
(19E)-Geissoschizine + [Reduced NADPH---hemoprotein reductase] + Oxygen <=> Polyneuridine aldehyde + [Oxidized NADPH---hemoprotein reductase] + 2 H2O

## Compounds
* H2O (C00001, H2O)
* Oxygen (C00007, O2)
* (19E)-Geissoschizine (C02151, C21H24N2O3)
* [Reduced NADPH---hemoprotein reductase] (C03024)
* [Oxidized NADPH---hemoprotein reductase] (C03161)
* Polyneuridine aldehyde (C11632, C21H22N2O3)

## Substrate-product pairs
* (19E)-Geissoschizine / Polyneuridine aldehyde (RC01905)

## Pathways
* Indole alkaloid biosynthesis (map00901)
* Metabolic pathways (map01100)
* Biosynthesis of secondary metabolites (map01110)

## Modules
* Ajmaline biosynthesis, geissoschizine => ajmaline (M00979)

## Enzymes
* polyneuridine aldehyde synthase (EC 1.14.19.81)
* (EC 1.14.14.-)

## Orthologs
* polyneuridine aldehyde synthase (SBE2, K27776)

## References
* Dang TT et al. Sarpagan bridge enzyme has substrate-controlled cyclization and aromatization modes. Nat Chem Biol 14:760-763 (2018) PMID:29942076
